Deferasirox
Rattus norvegicus, Comparative Toxicogenomics Database, MeSH D000077588

Deferasirox results in increased expression of protein:
- Clu, Havcr1, Lcn2 (PMID 21439361)
